Organism: Homo sapiens
Source: CollecTRI2
Regulator class: candidate transcription cofactor
Content: signed links from curated resources and from text mining of abstracts (ExTRI2); counts in brackets are statements of an increase or a decrease

Activated targets (18):
- ACAN (aggrecan): ExTRI2; PMID 31376524
- AKT1 (AKT serine/threonine kinase 1): ExTRI2 (4 up, 3 down); PMID 33860836, 17576771, 36884349, 37468494, 28276427
- BCL2 (BCL2 apoptosis regulator): ExTRI2 (3 up, 0 down); PMID 29599919
- COL2A1 (collagen type II alpha 1 chain): ExTRI2; PMID 31376524
- GUCY1A1 (guanylate cyclase 1 soluble subunit alpha 1): ExTRI2; PMID 27515988
- HDAC2 (histone deacetylase 2): ExTRI2; PMID 34586732
- HOXA9 (homeobox A9): ExTRI2; PMID 17988908
- KLF4 (KLF transcription factor 4): ExTRI2; PMID 29170476
- MAPK1 (mitogen-activated protein kinase 1): ExTRI2; PMID 33860836
- NANOG (Nanog homeobox): ExTRI2; PMID 29170476
- PIAS3 (protein inhibitor of activated STAT 3): ExTRI2; PMID 20729845
- POU3F2 (POU class 3 homeobox 2): ExTRI2; PMID 34973338
- POU5F1 (POU class 5 homeobox 1): ExTRI2 (2 up, 0 down); PMID 29170476
- PSMB5 (proteasome 20S subunit beta 5): ExTRI2; PMID 33414446
- SKP2 (S-phase kinase associated protein 2): ExTRI2 (5 up, 1 down); PMID 28972075, 30643022, 37004354
- SOX2 (SRY-box transcription factor 2): ExTRI2 (2 up, 0 down); PMID 34973338, 29170476
- TFAP4 (transcription factor AP-4): ExTRI2; PMID 30541550
- YAP1 (Yes1 associated transcriptional regulator): ExTRI2 (2 up, 0 down); PMID 23769673

Repressed targets (23):
- ABCB1 (ATP binding cassette subfamily B member 1): ExTRI2; PMID 29436678
- ABCC1 (ATP binding cassette subfamily C member 1 (ABCC1 blood group)): ExTRI2; PMID 29436678
- AR (androgen receptor): ExTRI2; PMID 34973338
- BAX (BCL2 associated X, apoptosis regulator): ExTRI2; PMID 24402374
- CDC25C (cell division cycle 25C): ExTRI2; PMID 27563873
- CDKN1A (cyclin dependent kinase inhibitor 1A): ExTRI2 (0 up, 6 down); PMID 30541550, 28670762, 35777810, 34586732, 31930114
- CEBPA (CCAAT enhancer binding protein alpha): ExTRI2 (1 up, 8 down); PMID 34070799, 26517929, 21399661, 27191957, 23071539, 29312632, 23769673, 23850892 and 1 more
- CEBPB (CCAAT enhancer binding protein beta): ExTRI2 (0 up, 2 down); PMID 17576771
- CGA (glycoprotein hormones, alpha polypeptide): ExTRI2; PMID 21430027
- CTNNB1 (catenin beta 1): ExTRI2 (1 up, 1 down); PMID 34070799, 25311538, 34881468, 34326276
- CXCL8 (C-X-C motif chemokine ligand 8): ExTRI2; PMID 18952906
- DCTN6 (dynactin subunit 6): ExTRI2; PMID 37004354
- E2F1 (E2F transcription factor 1): ExTRI2 (1 up, 1 down); PMID 28242412
- GATA2 (GATA binding protein 2): ExTRI2; PMID 31940421
- GPX4 (glutathione peroxidase 4): ExTRI2; PMID 33414446, 34315867
- HCRT (hypocretin neuropeptide precursor): ExTRI2 (0 up, 2 down); PMID 28364459
- IL10 (interleukin 10): ExTRI2 (0 up, 2 down); PMID 18643775
- KRT8 (keratin 8): ExTRI2; PMID 34973338
- OPN1SW (opsin 1, short wave sensitive): ExTRI2 (1 up, 6 down); PMID 17436273, 16606843, 18199774, 16043864, 19014374, 18974269
- PTTG1 (PTTG1 regulator of sister chromatid separation, securin): ExTRI2 (1 up, 2 down); PMID 28242412
- TCF4 (transcription factor 4): ExTRI2; PMID 34070799, 25311538
- TRH (thyrotropin releasing hormone): ExTRI2 (1 up, 4 down); PMID 16930836, 14726446, 16936638, 15481810
- TSHB (thyroid stimulating hormone subunit beta): ExTRI2; PMID 11701737

Targets with no sign in the literature, given a positive sign by the database's default rules (8):
- COP1 (COP1 E3 ubiquitin ligase): ExTRI2; PMID 34646775
- FOS (Fos proto-oncogene, AP-1 transcription factor subunit): ExTRI2; PMID 35302171
- IL6 (interleukin 6): ExTRI2; PMID 32913538
- MDM2 (MDM2 proto-oncogene): ExTRI2; PMID 28276427
- OPN1MW (opsin 1, medium wave sensitive): ExTRI2; PMID 19014374
- PCBP2 (poly(rC) binding protein 2): ExTRI2; PMID 33414446
- PKM (pyruvate kinase M1/2): ExTRI2; PMID 35790734
- TP53 (tumor protein p53): ExTRI2; PMID 28276427

Regulator: TRIB2 (tribbles pseudokinase 2)
